# alpha-Adrenergic receptor agonist
KEGG drug group DG01450

Class:
  Cardiovascular agent
  DG01456  Adrenergic receptor agonist

Members:
  alpha1-Adrenergic receptor agonist
  DG00214  Norfenefrine
  D08286  Norfenefrine (INN)
  D01405  Norfenefrine hydrochloride (JAN)
  DG00215  Phenylephrine
  D08365  Phenylephrine (INN)
  D00511  Phenylephrine hydrochloride (JP18/USP)  <JP/US>
  D08366  Phenylephrine tartrate
  D08966  Phenylephrine bitartrate (USP)
  DG00219  Methoxamine
  D08201  Methoxamine (BAN)
  D01020  Methoxamine hydrochloride (JAN)
  DG00224  Midodrine
  D08220  Midodrine (INN)
  D01307  Midodrine hydrochloride (JAN/USP)  <JP/US>
  DG00016  Adrenalone
  D02774  Adrenalone (USAN/INN)
  D07560  Adrenalone hydrochloride
  DG01029  Oxymetazoline
  D08322  Oxymetazoline (INN)
  D01022  Oxymetazoline hydrochloride (JAN/USP)  <US>
  DG01030  Tetryzoline
  D08578  Tetryzoline (INN)
  D00756  Tetrahydrozoline nitrate (JAN)
  D01023  Tetrahydrozoline hydrochloride (JAN/USP)
  DG01032  Naphazoline
  D08253  Naphazoline (INN)
  D00743  Naphazoline hydrochloride (JP18/USP)
  D01021  Naphazoline nitrate (JP18)  <JP>
  D02901  Amidephrine mesylate (USAN); Amidefrine mesilate (INN)
  D06394  Dabuzalgron hydrochloride (USAN)
  D09784  Garomefrine hydrochloride (JAN)
  alpha2-Adrenergic receptor agonist
  DG00926  Dexmedetomidine
  D00514  Dexmedetomidine (USAN/INN)
  D01205  Dexmedetomidine hydrochloride (JAN/USP)  <JP/US>
  DG01001  Lofexidine
  D08141  Lofexidine (INN)
  D04765  Lofexidine hydrochloride (USAN)  <US>
  DG00248  Methyldopa (levorotatory)
  D08205  Methyldopa (INN)
  D00405  Methyldopa (USP); Methyldopa hydrate (JP18)  <JP/US>
  DG00249  Clonidine
  D00281  Clonidine (JAN/USP/INN)  <US>
  D00604  Clonidine hydrochloride (JP18/USP)  <JP/US>
  DG00250  Guanfacine
  D08031  Guanfacine (INN)
  D00606  Guanfacine hydrochloride (JAN/USP)  <JP/US>
  DG00442  Brimonidine
  D07540  Brimonidine (INN)
  D02076  Brimonidine tartrate (JAN/USAN)  <JP/US>
  DG00773  Tizanidine
  D08611  Tizanidine (INN)
  D00776  Tizanidine hydrochloride (JP18/USP)  <JP/US>
  DG01130  Apraclonidine
  D07461  Apraclonidine (INN)
  D01008  Apraclonidine hydrochloride (JAN/USP)  <JP/US>
  DG01318  Detomidine
  D07795  Detomidine (INN)
  D03702  Detomidine hydrochloride (USAN)
  DG01320  Medetomidine
  D08165  Medetomidine (INN)
  D04883  Medetomidine hydrochloride (USAN)
  DG01321  Xylazine
  D08683  Xylazine (USP/INN)
  D06344  Xylazine hydrochloride (USP)
  D02388  Levonordefrin (USP); Corbadrine (INN)
  D08487  Romifidine (INN)
  Oxedrine
  D07148  Oxedrine (BAN)
  D08308  Oxedrine tartrate
  D08309  Oxedrine hydrochloride
  Metaraminol
  D08192  Metaraminol (INN)
  D01019  Metaraminol bitartrate (JAN/USP)  <US>
  Dibutepinephrine
  D12934  Dibutepinephrine (USAN/INN)
  D12935  Dibutepinephrine hydrochloride (USAN)
  D00607  Guanadrel sulfate (USAN)
